Protoanemonin (cpd04365) in ModelSEED biochemistry

formula C5H4O2, charge 0, mass 96.0; SMILES C=C1C=CC(=O)O1; InChIKey RNYZJZKPGHQTJR-UHFFFAOYSA-N

Synonyms: 4-Methylenebut-2-en-4-olide; cis-4-Methylenebut-2-en-4-olide

KEGG C07090; MetaCyc CPD-10640

Formed in:
- H+ + 3-Chloro-cis,cis-muconate <=> CO2 + Cl- + Protoanemonin (rxn03691, EC 5.5.1.1)
- 2-Chloro-5-oxo-2,5-dihydrofuran-2-acetate <=> CO2 + Cl- + Protoanemonin (rxn25899)
Consumed in:
- H2O + Protoanemonin <=> H+ + cis-Acetylacrylate (rxn03800, EC 3.1.1.45)